Decrease, Mis-timed ecdysone receptor-responsive nuclear receptor cascade
Key event 2375, AOP-Wiki

Level of organisation: Cellular
Upstream events: Increase, Ecdysone receptor antagonism
Downstream events: Decrease, Circulating ecdysis triggering hormone; Inhibition, Chitin synthase 1

Part of:
- Ecdysone receptor antagonism leading to mortality via mis-timed ecdysone receptor-responsive nuclear receptor cascade (AOP 343, as key event)
- Ecdysone receptor antagonism leading to mortality via inhibition of chitin synthase 1 (AOP 606, as key event)